Pathway: L-serine biosynthesis
Organism: Escherichia coli (strain 55989 / EAEC)

Class: Amino-acid biosynthesis

Sub-pathway: L-serine from 3-phospho-D-glycerate
Step 2 of 3: Phosphoserine aminotransferase, gene serC (EC55989_0952), UniProt B7LD99, EC 2.6.1.52
  O-phospho-L-serine + 2-oxoglutarate = 3-phosphooxypyruvate + L-glutamate [RHEA:14329]
  4-(phosphooxy)-L-threonine + 2-oxoglutarate = (R)-3-hydroxy-2-oxo-4-phosphooxybutanoate + L-glutamate [RHEA:16573]
  Cofactors: pyridoxal 5'-phosphate
  Location: Cytoplasm
  Function: Catalyzes the reversible conversion of 3-phosphohydroxypyruvate to phosphoserine and of 3-hydroxy-2-oxo-4-phosphonooxybutanoate to phosphohydroxythreonine.
  Evidence for the pathway: by sequence model
